Acarbose and validamycin biosynthesis in Streptomyces albus J1074
Subsystem of Salb-GEM, a genome-scale metabolic model of Streptomyces albus J1074. It holds 1 reaction and 1 gene.
The model file names no subsystems; reactions are grouped by the subsystem or pathway that their identifiers have in BiGG, VMH, KEGG or MetaCyc, so a group may be only a fragment of its pathway.

1. dTTP:alpha-D-glucose-1-phosphate thymidylyltransferase, EC 2.7.7.24
   dTTP + D-Glucose 1-phosphate <=> dTDPglucose + Diphosphate  (cytoplasm)
   Genes: XNR_0593
   Note: Additional reactions based on new genes from KEGG